Pathway figure: Working model of the mechanisms of µ-opioid inhibition of EGF-induced ERK activation, astrocyte proliferation, and other cellular responses
Paper: Inhibition of EGF-induced ERK/MAP kinase-mediated astrocyte proliferation by µ opioids: integration of G protein and β-arrestin 2-dependent pathways. Mayumi Miyatake, et al. J Neurochem. ;110(2):662-674. PMC3236703, F9

Caption: Working model of the mechanisms of µ-opioid inhibition of EGF-induced ERK activation, astrocyte proliferation, and other cellular responses. As the CaM-dependent opioid signaling pathway does not appear to affect proliferation, pERK functions may differ depending upon its localization in the cell.
